FANCB: pathway-derived functional interactions
Reactome functional interaction network. Organism: Homo sapiens.

- FANCB acts on [activation, same complex, shared input] FANCD2, FANCI.
- FANCB acts on [catalysis, same complex, shared input] RPS27A, UBA52, UBB, UBC.
- FANCB inhibits (-) and is acted on by [activation, inhibition] ILF3, PRKRA.
- FANCB is acted on by [activation, same complex, shared input] ATR, ATRIP, CENPS, EIF2AK2, FAAP24, FANCM, RPA1, RPA2.
- FANCB is acted on by [activation] CHEK1, HUS1, RAD1, RAD17, RAD9A, RFC2, RFC3, RFC4, RFC5, TOPBP1.
- FANCB is functionally linked, without direction, to [catalysis, inhibition] USP1, WDR48.
- FANCB is functionally linked, without direction, to [same complex, shared input] BLM, CENPX, DCLRE1A, EME1, ERCC1, ERCC4, FAAP100, FAAP20, FAN1, FANCA, FANCC, FANCE, FANCF, FANCG, FANCL, MUS81, POLN, RMI1, RPA3, SLX1A, SLX4, TOP3A, UBE2T.
- FANCB is functionally linked, without direction, to [same complex] HES1, HSPA1B, HSPA8.
- FANCB is functionally linked, without direction, to [same reaction] ADAR, DNAJC3, DUS2, NCK1, NPM1, SPHK1, STAT1, STAT3, TARBP2.